MNXR185601: reaction in the MetaNetX namespace

Reaction: 2 H(+) + 2 Reduced-ferredoxins + O2 + 1-oleoyl-2-(3E)-hexadecenoyl-phosphatidylglycerol = 2 Oxidized-ferredoxins + 1-linoleoyl-2-(3E)-hexadecenoyl-phosphatidylglycerol + 2 H2O
Mass and charge balanced.

The same reaction in each source database:
- ModelSEED rxn44219: O2 + 2 H+ + 1-(9Z-octadecenoyl)-2-(3E-hexadecenoyl)-sn-glycero-3-phospho-(1'-sn-glycerol) + 2 Reduced-ferredoxins = 2 H2O + 1-(9Z,12Z-octadecadienoyl)-2-(3E-hexadecenoyl)-sn-glycero-3-phospho-(1'-sn-glycerol) + 2 Oxidized-ferredoxins
